Pathway figure: Targeting Nutrient Dependency in Cancer Treatment
Paper: Targeting Nutrient Dependency in Cancer Treatment. Kexin Fan, et al. Front Oncol. 2022;12:820173. PMC8846368, F2
Candidate Homo sapiens genes, from OCR of the figure and alias matching: MYC, PIK3CA, KEAP1, BAP1, HLA-DRB1, MTAP, SLC7A11
Candidate Mus musculus genes, from OCR of the figure and alias matching: ras, Myc, Pik3ca, asa, Keap1, Bap1, Mtap, Slc7a11

Caption: Mechanisms underlying nutrient dependency. (A) Deficiency or insufficiency in amino acid synthesis within cells causes dependency on extracellular nutrients. (B) Genetic factors including oncogenes and tumor suppressors either directly regulate the expression of transporters and enzymes mediating nutrient metabolism or indirectly control the demands needed for cell growth, which imposing specific dependencies on certain nutrients. (C) Nutrients involving crosstalk in their metabolic pathways are prone to be co-dependent on each other to maintain cellular homeostasis. SLCs, solute carrier-type transporters; GLUTs, glucose transporters; ASS1, argininosuccinate Synthase 1; ASL, argininosuccinate lyase; ASNS, asparagine synthetase; MTAP, methylthioadenosine phosphorylase; MS, methionine synthase; CBS, cystathionine beta-synthase; PPP, pentose phosphate pathway; HCys, homocysteine; MTA, S-methyl-5’-thioadenosine; NADPH, reduced nicotinamide adenine dinucleotide phosphate; NEAAs, non-essential amino acids.
